A mathematical model (Trypanosoma brucei)

Compartments: cytosol (size 5.4549) GO:0005829; glycosome (size 0.2451) GO:0020015; default (size 1) GO:0005623

Species
- _2PGA_c: in cytosol; initial 0.1; PubChem 59
- DHAP_c: in cytosol; initial 2.23133; CHEBI:57642
- ATP_g: in glycosome; initial 0.2405; CHEBI:15422
- DHAP_g: in glycosome; initial 8.48313; CHEBI:57642
- ADP_g: in glycosome; initial 1.519; CHEBI:16761
- Glc6P_g: in glycosome; initial 0.5; CHEBI:4170
- ADP_c: in cytosol; initial 1.3165; CHEBI:16761
- _3PGA_c: in cytosol; initial 0.1; CHEBI:17794
- Fru6P_g: in glycosome; initial 0.5; PubChem 444848
- Pi_g: in glycosome; initial 0; fixed; CHEBI:28874
- O2_c: in default; initial 1; fixed; CHEBI:15379
- NADP_c: in cytosol; initial 0.1; CHEBI:18009
- ATP_c: in cytosol; initial 0.3417; CHEBI:15422
- NADP_g: in glycosome; initial 0.1; CHEBI:18009
- _6PG_g: in glycosome; initial 0.0841958; CHEBI:48928
- CO2_c: in cytosol; initial 0; fixed; CHEBI:16526
- Rul5P_c: in cytosol; initial 0.41282; CHEBI:58121
- _6PG_c: in cytosol; initial 0.0841958; CHEBI:48928
- Rul5P_g: in glycosome; initial 0.41282; CHEBI:58121
- Glc6P_c: in cytosol; initial 0.5; CHEBI:4170
- Rib5P_c: in cytosol; initial 0.01; fixed; CHEBI:58273
- _13BPGA_g: in glycosome; initial 0.5; PubChem 683
- Glc_c: in cytosol; initial 0.1; CHEBI:17234
- Rib5P_g: in glycosome; initial 0.01; fixed; CHEBI:58273
- Glc_g: in glycosome; initial 0.1; CHEBI:17234
- Glc_e: in default; initial 5; fixed; CHEBI:17234
- NADPH_g: in glycosome; initial 3.9; CHEBI:16474
- NADPH_c: in cytosol; initial 3.9; CHEBI:16474
- Pyr_c: in cytosol; initial 10; CHEBI:15361
- Pyr_e: in default; initial 0; fixed; CHEBI:15361
- NAD_g: in glycosome; initial 2; CHEBI:13389
- Fru16BP_g: in glycosome; initial 10; CHEBI:40595
- GA3P_g: in glycosome; initial 2.5; CHEBI:17138
- Gly_e: in default; initial 0; fixed; CHEBI:17754
- TSH2_c: in cytosol; initial 0.01; CHEBI:35490
- CO2_g: in glycosome; initial 0; fixed; CHEBI:16526
- Gly3P_c: in cytosol; initial 2.76867; CHEBI:14336
- Gly3P_g: in glycosome; initial 10.5169; CHEBI:14336
- _6PGL_c: in cytosol; initial 0.0795278; UniProt Q9GRG6
- TS2_c: in cytosol; initial 0.37; CHEBI:17842
- _6PGL_g: in glycosome; initial 0.0795278; UniProt Q9GRG6
- PEP_c: in cytosol; initial 1; CHEBI:18021
- AMP_g: in glycosome; initial 4.2405; CHEBI:16027
- _3PGA_g: in glycosome; initial 0.1; CHEBI:17794
- AMP_c: in cytosol; initial 2.2418; CHEBI:16027
- NADH_g: in glycosome; initial 2; CHEBI:16908

Reactions
1. TPI_g: DHAP_g <=> GA3P_g
   modifiers: DHAP_g, GA3P_g
   rate = v1sub1prod(TPI_g_Vmax, TPI_g_Keq, DHAP_g, TPI_g_KmDHAP, GA3P_g, TPI_g_KmGA3P)
   with TPI_g_Vmax = 999.3, TPI_g_Keq = 0.046, TPI_g_KmDHAP = 1.2, TPI_g_KmGA3P = 0.25
2. PYK_c: PEP_c + ADP_c <=> Pyr_c + ATP_c
   modifiers: ADP_c, Pyr_c, ATP_c, PEP_c
   rate = PYK_c_Vmax * ADP_c * (1 - Pyr_c * ATP_c / (PYK_c_Keq * PEP_c * ADP_c)) * (PEP_c / (PYK_c_KmPEP * (1 + ADP_c / PYK_c_KiADP + ATP_c / PYK_c_KiATP)))^PYK_c_n / (PYK_c_KmADP * (1 + (PEP_c / (PYK_c_KmPEP * (1 + ADP_c / PYK_c_KiADP + ATP_c / PYK_c_KiATP)))^PYK_c_n + Pyr_c / PYK_c_KmPyr) * (1 + ADP_c / PYK_c_KmADP + ATP_c / PYK_c_KmATP))
   with PYK_c_Vmax = 1020, PYK_c_KmPEP = 0.34, PYK_c_KiATP = 0.57, PYK_c_KiADP = 0.64, PYK_c_n = 2.5, PYK_c_KmADP = 0.114, PYK_c_Keq = 10800, PYK_c_KmPyr = 50, PYK_c_KmATP = 15
3. PFK_g: ATP_g + Fru6P_g <=> Fru16BP_g + ADP_g
   modifiers: Fru6P_g, ATP_g, Fru16BP_g, ADP_g
   rate = PFK_g_Vmax * PFK_g_Ki1 * Fru6P_g * ATP_g * (1 - Fru16BP_g * ADP_g / (PFK_g_Keq * Fru6P_g * ATP_g)) / (PFK_g_KmFru6P * PFK_g_KmATP * (Fru16BP_g + PFK_g_Ki1) * (PFK_g_KsATP / PFK_g_KmATP + Fru6P_g / PFK_g_KmFru6P + ATP_g / PFK_g_KmATP + ADP_g / PFK_g_KmADP + Fru16BP_g * ADP_g / (PFK_g_KmADP * PFK_g_Ki2) + Fru6P_g * ATP_g / (PFK_g_KmFru6P * PFK_g_KmATP)))
   with PFK_g_Vmax = 1708, PFK_g_Ki1 = 15.8, PFK_g_KmFru6P = 0.999, PFK_g_KmATP = 0.0648, PFK_g_Keq = 1035, PFK_g_KsATP = 0.0393, PFK_g_KmADP = 1, PFK_g_Ki2 = 10.7
4. G6PDH_g: Glc6P_g + NADP_g <=> _6PGL_g + NADPH_g
   modifiers: Glc6P_g, NADP_g, _6PGL_g, NADPH_g
   rate = v2sub2prod(G6PDH_g_Vmax, G6PDH_g_Keq, Glc6P_g, G6PDH_g_KmGlc6P, NADP_g, G6PDH_g_KmNADP, _6PGL_g, G6PDH_g_Km6PGL, NADPH_g, G6PDH_g_KmNADPH)
   with G6PDH_g_Vmax = 8.4, G6PDH_g_Keq = 5.02, G6PDH_g_KmGlc6P = 0.058, G6PDH_g_KmNADP = 0.0094, G6PDH_g_Km6PGL = 0.04, G6PDH_g_KmNADPH = 0.0001
5. PGAM_c: _3PGA_c <=> _2PGA_c
   modifiers: _3PGA_c, _2PGA_c
   rate = v1sub1prod(PGAM_c_Vmax, PGAM_c_Keq, _3PGA_c, PGAM_c_Km3PGA, _2PGA_c, PGAM_c_Km2PGA)
   with PGAM_c_Vmax = 225, PGAM_c_Keq = 0.17, PGAM_c_Km3PGA = 0.15, PGAM_c_Km2PGA = 0.16
6. PyrT_c: Pyr_c => Pyr_e
   modifier: Pyr_c
   rate = v1sub(PyrT_c_Vmax, Pyr_c, PyrT_c_KmPyr)
   with PyrT_c_Vmax = 230, PyrT_c_KmPyr = 1.96
7. G6PDH_c: Glc6P_c + NADP_c <=> NADPH_c + _6PGL_c
   modifiers: Glc6P_c, NADP_c, _6PGL_c, NADPH_c
   rate = v2sub2prod(G6PDH_c_Vmax, G6PDH_c_Keq, Glc6P_c, G6PDH_c_KmGlc6P, NADP_c, G6PDH_c_KmNADP, _6PGL_c, G6PDH_c_Km6PGL, NADPH_c, G6PDH_c_KmNADPH)
   with G6PDH_c_Vmax = 8.4, G6PDH_c_Keq = 5.02, G6PDH_c_KmGlc6P = 0.058, G6PDH_c_KmNADP = 0.0094, G6PDH_c_Km6PGL = 0.04, G6PDH_c_KmNADPH = 0.0001
8. ENO_c: _2PGA_c <=> PEP_c
   modifiers: _2PGA_c, PEP_c
   rate = v1sub1prod(ENO_c_Vmax, ENO_c_Keq, _2PGA_c, ENO_c_Km2PGA, PEP_c, ENO_c_KmPEP)
   with ENO_c_Vmax = 598, ENO_c_Keq = 4.17, ENO_c_Km2PGA = 0.054, ENO_c_KmPEP = 0.24
9. HXK_g: ATP_g + Glc_g <=> Glc6P_g + ADP_g
   modifiers: Glc_g, ATP_g, Glc6P_g, ADP_g
   rate = v2sub2prod(HXK_g_Vmax, HXK_g_Keq, Glc_g, HXK_g_KmGlc, ATP_g, HXK_g_KmATP, Glc6P_g, HXK_g_KmGlc6P, ADP_g, HXK_g_KmADP)
   with HXK_g_Vmax = 1774.68, HXK_g_Keq = 759, HXK_g_KmGlc = 0.1, HXK_g_KmATP = 0.116, HXK_g_KmGlc6P = 2.7, HXK_g_KmADP = 0.126
10. _3PGAT_g: _3PGA_g <=> _3PGA_c
   modifiers: _3PGA_g, _3PGA_c
   rate = mass_action_rev(_3PGAT_g_k, _3PGA_g, _3PGAT_g_k, _3PGA_c)
   with _3PGAT_g_k = 250
11. NADPHu_c: NADPH_c => NADP_c
   modifier: NADPH_c
   rate = mass_action_irrev(NADPHu_c_k, NADPH_c)
   with NADPHu_c_k = 2
12. HXK_c: Glc_c + ATP_c <=> Glc6P_c + ADP_c
   modifiers: Glc_c, ATP_c, Glc6P_c, ADP_c
   rate = v2sub2prod(HXK_c_Vmax, HXK_c_Keq, Glc_c, HXK_c_KmGlc, ATP_c, HXK_c_KmATP, Glc6P_c, HXK_c_KmGlc6P, ADP_c, HXK_c_KmADP)
   with HXK_c_Vmax = 154.32, HXK_c_Keq = 759, HXK_c_KmGlc = 0.1, HXK_c_KmATP = 0.116, HXK_c_KmGlc6P = 2.7, HXK_c_KmADP = 0.126
13. NADPHu_g: NADPH_g => NADP_g
   modifier: NADPH_g
   rate = mass_action_irrev(NADPHu_g_k, NADPH_g)
   with NADPHu_g_k = 2
14. AK_c: 2 ADP_c <=> AMP_c + ATP_c
   modifiers: ADP_c, AMP_c, ATP_c
   rate = vAK(ADP_c, AMP_c, ATP_c, AK_c_k1, AK_c_k2)
   with AK_c_k1 = 480, AK_c_k2 = 1000
15. G6PP_c: Glc6P_c <=> Glc_c
   modifiers: Glc6P_c, Glc_c
   rate = v1sub1prod(G6PP_c_Vmax, G6PP_c_Keq, Glc6P_c, G6PP_c_KmGlc6P, Glc_c, G6PP_c_KmGlc)
   with G6PP_c_Vmax = 28, G6PP_c_Keq = 263, G6PP_c_KmGlc6P = 5.6, G6PP_c_KmGlc = 5.6
16. _6PGDH_g: _6PG_g + NADP_g <=> Rul5P_g + CO2_g + NADPH_g
   modifiers: _6PG_g, NADP_g, Rul5P_g, NADPH_g
   rate = v2sub2prod(_6PGDH_g_Vmax, _6PGDH_g_Keq, _6PG_g, _6PGDH_g_Km6PG, NADP_g, _6PGDH_g_KmNADP, Rul5P_g, _6PGDH_g_KmRul5P, NADPH_g, _6PGDH_g_KmNADPH)
   with _6PGDH_g_Vmax = 10.6, _6PGDH_g_Keq = 47, _6PGDH_g_Km6PG = 0.0035, _6PGDH_g_KmNADP = 0.001, _6PGDH_g_KmRul5P = 0.03, _6PGDH_g_KmNADPH = 0.0006
17. PGI_g: Glc6P_g <=> Fru6P_g
   modifiers: _6PG_g (lowers the rate), Glc6P_g, Fru6P_g
   rate = PGI_g_Vmax * Glc6P_g * (1 - Fru6P_g / (PGI_g_Keq * Glc6P_g)) / (PGI_g_KmGlc6P * (1 + Glc6P_g / PGI_g_KmGlc6P + Fru6P_g / PGI_g_KmFru6P + _6PG_g / PGI_g_Ki6PG))
   with PGI_g_Vmax = 1305, PGI_g_KmGlc6P = 0.4, PGI_g_Keq = 0.457, PGI_g_KmFru6P = 0.12, PGI_g_Ki6PG = 0.14
18. AK_g: 2 ADP_g <=> AMP_g + ATP_g
   modifiers: ADP_g, AMP_g, ATP_g
   rate = vAK(ADP_g, AMP_g, ATP_g, AK_g_k1, AK_g_k2)
   with AK_g_k1 = 480, AK_g_k2 = 1000
19. TOX_c: TSH2_c => TS2_c
   modifier: TSH2_c
   rate = mass_action_irrev(TOX_c_k, TSH2_c)
   with TOX_c_k = 2
20. GDA_g: Gly3P_g + DHAP_c <=> Gly3P_c + DHAP_g
   modifiers: Gly3P_g, DHAP_c, Gly3P_c, DHAP_g
   rate = Gly3P_g * GDA_g_k * DHAP_c - Gly3P_c * GDA_g_k * DHAP_g
   with GDA_g_k = 600
21. PGL_c: _6PGL_c <=> _6PG_c
   modifiers: _6PGL_c, _6PG_c
   rate = PGL_c_k * cytosol * (_6PGL_c - _6PG_c / PGL_c_Keq) + v1sub1prod(PGL_c_Vmax, PGL_c_Keq, _6PGL_c, PGL_c_Km6PGL, _6PG_c, PGL_c_Km6PG)
   with PGL_c_Vmax = 28, PGL_c_Keq = 20000, PGL_c_Km6PGL = 0.05, PGL_c_Km6PG = 0.05, PGL_c_k = 0.055
22. _6PGDH_c: NADP_c + _6PG_c <=> CO2_c + NADPH_c + Rul5P_c
   modifiers: _6PG_c, NADP_c, Rul5P_c, NADPH_c
   rate = v2sub2prod(_6PGDH_c_Vmax, _6PGDH_c_Keq, _6PG_c, _6PGDH_c_Km6PG, NADP_c, _6PGDH_c_KmNADP, Rul5P_c, _6PGDH_c_KmRul5P, NADPH_c, _6PGDH_c_KmNADPH)
   with _6PGDH_c_Vmax = 10.6, _6PGDH_c_Keq = 47, _6PGDH_c_Km6PG = 0.0035, _6PGDH_c_KmNADP = 0.001, _6PGDH_c_KmRul5P = 0.03, _6PGDH_c_KmNADPH = 0.0006
23. PPI_c: Rul5P_c <=> Rib5P_c
   modifiers: Rul5P_c, Rib5P_c
   rate = v1sub1prod(PPI_c_Vmax, PPI_c_Keq, Rul5P_c, PPI_c_KmRul5P, Rib5P_c, PPI_c_KmRib5P)
   with PPI_c_Vmax = 72, PPI_c_Keq = 5.6, PPI_c_KmRul5P = 1.4, PPI_c_KmRib5P = 4
24. PPI_g: Rul5P_g <=> Rib5P_g
   modifiers: Rul5P_g, Rib5P_g
   rate = v1sub1prod(PPI_g_Vmax, PPI_g_Keq, Rul5P_g, PPI_g_KmRul5P, Rib5P_g, PPI_g_KmRib5P)
   with PPI_g_Vmax = 72, PPI_g_Keq = 5.6, PPI_g_KmRul5P = 1.4, PPI_g_KmRib5P = 4
25. GlcT_g: Glc_c <=> Glc_g
   modifiers: Glc_c, Glc_g
   rate = mass_action_rev(GlcT_g_k1, Glc_c, GlcT_g_k2, Glc_g)
   with GlcT_g_k1 = 250000, GlcT_g_k2 = 250000
26. GlcT_c: Glc_e <=> Glc_c
   modifiers: Glc_e, Glc_c
   rate = GlcT_c_Vmax * (Glc_e - Glc_c) / (GlcT_c_KmGlc + Glc_e + Glc_c + GlcT_c_alpha * Glc_e * Glc_c / GlcT_c_KmGlc)
   with GlcT_c_Vmax = 111.7, GlcT_c_KmGlc = 1, GlcT_c_alpha = 0.75
27. PGL_g: _6PGL_g <=> _6PG_g
   modifiers: _6PGL_g, _6PG_g
   rate = glycosome * PGL_g_k * (_6PGL_g - _6PG_g / PGL_g_Keq) + v1sub1prod(PGL_g_Vmax, PGL_g_Keq, _6PGL_g, PGL_g_Km6PGL, _6PG_g, PGL_g_Km6PG)
   with PGL_g_Vmax = 5, PGL_g_Keq = 20000, PGL_g_Km6PGL = 0.05, PGL_g_Km6PG = 0.05, PGL_g_k = 0.055
28. TR_c: TS2_c + NADPH_c <=> NADP_c + TSH2_c
   modifiers: TS2_c, NADPH_c, TSH2_c, NADP_c
   rate = v2sub2prod(TR_c_Vmax, TR_c_Keq, TS2_c, TR_c_KmTS2, NADPH_c, TR_c_KmNADPH, TSH2_c, TR_c_KmTSH2, NADP_c, TR_c_KmNADP)
   with TR_c_Vmax = 252, TR_c_Keq = 434, TR_c_KmTS2 = 0.0069, TR_c_KmNADPH = 0.00077, TR_c_KmTSH2 = 0.0018, TR_c_KmNADP = 0.081
29. PGK_g: _13BPGA_g + ADP_g <=> _3PGA_g + ATP_g
   modifiers: _13BPGA_g, ADP_g, _3PGA_g, ATP_g
   rate = v2sub2prod(PGK_g_Vmax, PGK_g_Keq, _13BPGA_g, PGK_g_Km13BPGA, ADP_g, PGK_g_KmADP, _3PGA_g, PGK_g_Km3PGA, ATP_g, PGK_g_KmATP)
   with PGK_g_Vmax = 2862, PGK_g_Keq = 3377, PGK_g_Km13BPGA = 0.003, PGK_g_KmADP = 0.1, PGK_g_Km3PGA = 1.62, PGK_g_KmATP = 0.29
30. G3PDH_g: NADH_g + DHAP_g <=> Gly3P_g + NAD_g
   modifiers: DHAP_g, NADH_g, Gly3P_g, NAD_g
   rate = v2sub2prod(G3PDH_g_Vmax, G3PDH_g_Keq, DHAP_g, G3PDH_g_KmDHAP, NADH_g, G3PDH_g_KmNADH, Gly3P_g, G3PDH_g_KmGly3P, NAD_g, G3PDH_g_KmNAD)
   with G3PDH_g_Vmax = 465, G3PDH_g_Keq = 17085, G3PDH_g_KmDHAP = 0.1, G3PDH_g_KmNADH = 0.01, G3PDH_g_KmGly3P = 2, G3PDH_g_KmNAD = 0.4
31. ATPu_c: ATP_c => ADP_c
   modifiers: ATP_c, ADP_c
   rate = ATPu_c_k * ATP_c / ADP_c
   with ATPu_c_k = 50
32. GK_g: Gly3P_g + ADP_g <=> Gly_e + ATP_g
   modifiers: Gly3P_g, ADP_g, Gly_e, ATP_g
   rate = v2sub2prod(GK_g_Vmax, GK_g_Keq, Gly3P_g, GK_g_KmGly3P, ADP_g, GK_g_KmADP, Gly_e, GK_g_KmGly, ATP_g, GK_g_KmATP)
   with GK_g_Vmax = 200, GK_g_Keq = 0.000837, GK_g_KmGly3P = 3.83, GK_g_KmADP = 0.56, GK_g_KmGly = 0.44, GK_g_KmATP = 0.24
33. ALD_g: Fru16BP_g <=> GA3P_g + DHAP_g
   modifiers: ATP_g (lowers the rate), ADP_g (lowers the rate), AMP_g (lowers the rate), Fru16BP_g, GA3P_g, DHAP_g
   rate = ALD_g_Vmax * Fru16BP_g * (1 - GA3P_g * DHAP_g / (Fru16BP_g * ALD_g_Keq)) / (ALD_g_KmFru16BP * (1 + ATP_g / ALD_g_KiATP + ADP_g / ALD_g_KiADP + AMP_g / ALD_g_KiAMP) * (1 + GA3P_g / ALD_g_KmGA3P + DHAP_g / ALD_g_KmDHAP + Fru16BP_g / (ALD_g_KmFru16BP * (1 + ATP_g / ALD_g_KiATP + ADP_g / ALD_g_KiADP + AMP_g / ALD_g_KiAMP)) + GA3P_g * DHAP_g / (ALD_g_KmGA3P * ALD_g_KmDHAP) + Fru16BP_g * GA3P_g / (ALD_g_KmFru16BP * ALD_g_KiGA3P * (1 + ATP_g / ALD_g_KiATP + ADP_g / ALD_g_KiADP + AMP_g / ALD_g_KiAMP))))
   with ALD_g_Vmax = 560, ALD_g_KmFru16BP = 0.009, ALD_g_KiATP = 0.68, ALD_g_KiADP = 1.51, ALD_g_KiAMP = 3.65, ALD_g_Keq = 0.084, ALD_g_KmGA3P = 0.067, ALD_g_KmDHAP = 0.015, ALD_g_KiGA3P = 0.098
34. GAPDH_g: GA3P_g + NAD_g + Pi_g <=> NADH_g + _13BPGA_g
   modifiers: GA3P_g, NAD_g, _13BPGA_g, NADH_g
   rate = v2sub2prod(GAPDH_g_Vmax, GAPDH_g_Keq, GA3P_g, GAPDH_g_KmGA3P, NAD_g, GAPDH_g_KmNAD, _13BPGA_g, GAPDH_g_Km13BPGA, NADH_g, GAPDH_g_KmNADH)
   with GAPDH_g_Vmax = 720.9, GAPDH_g_Keq = 0.066, GAPDH_g_KmGA3P = 0.15, GAPDH_g_KmNAD = 0.45, GAPDH_g_Km13BPGA = 0.1, GAPDH_g_KmNADH = 0.02
35. GPO_c: Gly3P_c => DHAP_c
   modifier: Gly3P_c
   rate = v1sub(GPO_c_Vmax, Gly3P_c, GPO_c_KmGly3P)
   with GPO_c_Vmax = 368, GPO_c_KmGly3P = 1.7

Functions
- vAK(ADP, AMP, ATP, k1, k2) = k1 * ADP^2 - AMP * ATP * k2
- v2sub2prod(Vfmax, Keq, S1, Ks1, S2, Ks2, P1, Kp1, P2, Kp2) = Vfmax * S1 * S2 * (1 - P1 * P2 / (Keq * S1 * S2)) / (Ks1 * Ks2 * (1 + S1 / Ks1 + P1 / Kp1) * (1 + S2 / Ks2 + P2 / Kp2))
- v1sub(Vfmax, S, Ks) = Vfmax * S / (Ks * (1 + S / Ks))
- v2sub2prod_compinhib(Vfmax, Keq, S1, Ks1, S2, Ks2, P1, Kp1, P2, Kp2, I1, Ki1, I2, Ki2) = Vfmax * S1 * S2 * (1 - P1 * P2 / (Keq * S1 * S2)) / (Ks1 * Ks2 * (1 + S1 / Ks1 + P1 / Kp1) * (1 + S2 / Ks2 + P2 / Kp2 + I1 / Ki1 + I2 / Ki2))
- mass_action_rev(k1, S, k2, P) = k1 * S - k2 * P
- v1sub1prod(Vfmax, Keq, S, Ks, P, Kp) = Vfmax * S * (1 - P / (Keq * S)) / (Ks * (1 + S / Ks + P / Kp))
- mass_action_irrev(k, S) = k * S

This is Kerkhoven2013 - Glycolysis and Pentose Phosphate Pathway in T.brucei - MODEL B (BioModels BIOMD0000000514).

Organism: Trypanosoma brucei
Publication: PMID 24339766
Annotated as: GO:0006098, GO:0006096

Kerkhoven2013 - Glycolysis and Pentose Phosphate Pathway in T.brucei - MODEL B
There are six models (Model A, B, C, C-fruc, D, D-fruc) described in the paper. Model A ( BIOMD0000000513 ) is the model developed originally by Achar et al. (2012) ( BIOMD0000000428 ), which describes glycolysis in T.brucei. This glycolysis model is extended to include pentose phosphate pathway (PPP), which is Model B (( BIOMD0000000514 ). Model B is further extended to include glycosomal ribokinase, leading to Model C ( BIOMD0000000510 ). Model D ( BIOMD0000000511 ) is again an extension of Model B, which includes an ATP:ADP antiporter. Model C-fruc ( BIOMD0000000515 ) and Model D-fruc ( BIOMD0000000516 ) are extensions of Model C and D, respectively, which includes fructose transporter and its subsequent utilizing reactions. This model correspond to Model B of the paper.
This model is described in the article:
Handling uncertainty in dynamic models: the pentose phosphate pathway in Trypanosoma brucei.
Kerkhoven EJ, Achcar F, Alibu VP, Burchmore RJ, Gilbert IH, Trybiło M, Driessen NN, Gilbert D, Breitling R, Bakker BM, Barrett MP.
PLoS Comput Biol. 2013 Dec;9(12):e1003371.
Abstract:
Dynamic models of metabolism can be useful in identifying potential drug targets, especially in unicellular organisms. A model of glycolysis in the causative agent of human African trypanosomiasis, Trypanosoma brucei, has already shown the utility of this approach. Here we add the pentose phosphate pathway (PPP) of T. brucei to the glycolytic model. The PPP is localized to both the cytosol and the glycosome and adding it to the glycolytic model without further adjustments leads to a draining of the essential bound-phosphate moiety within the glycosome. This phosphate "leak" must be resolved for the model to be a reasonable representation of parasite physiology. Two main types of theoretical solution to the problem could be identified: (i) including additional enzymatic reactions in the glycosome, or (ii) adding a mechanism to transfer bound phosphates between cytosol and glycosome. One example of the first type of solution would be the presence of a glycosomal ribokinase to regenerate ATP from ribose 5-phosphate and ADP. Experimental characterization of ribokinase in T. brucei showed that very low enzyme levels are sufficient for parasite survival, indicating that other mechanisms are required in controlling the phosphate leak. Examples of the second type would involve the presence of an ATP:ADP exchanger or recently described permeability pores in the glycosomal membrane, although the current absence of identified genes encoding such molecules impedes experimental testing by genetic manipulation. Confronted with this uncertainty, we present a modeling strategy that identifies robust predictions in the context of incomplete system characterization. We illustrate this strategy by exploring the mechanism underlying the essential function of one of the PPP enzymes, and validate it by confirming the model predictions experimentally.